Pathway: glycogen biosynthesis
Organism: Streptomyces coelicolor (strain ATCC BAA-471 / A3(2) / M145)

Class: Glycan biosynthesis

Member: 1,4-alpha-glucan branching enzyme GlgB 1, gene glgB1 (SCO5440), UniProt Q59833, EC 2.4.1.18
  Transfers a segment of a (1->4)-alpha-D-glucan chain to a primary hydroxy group in a similar glucan chain.
  Function: Catalyzes the formation of the alpha-1,6-glucosidic linkages in glycogen by scission of a 1,4-alpha-linked oligosaccharide from growing alpha-1,4-glucan chains and the subsequent attachment of the oligosaccharide to the alpha-1,6 position.
Member: 1,4-alpha-glucan branching enzyme GlgB 2, gene glgB2 (SCO7332), UniProt Q59832, EC 2.4.1.18
  Transfers a segment of a (1->4)-alpha-D-glucan chain to a primary hydroxy group in a similar glucan chain.
Member: Glucose-1-phosphate adenylyltransferase, gene glgC (SCO0961), UniProt P72394, EC 2.7.7.27
  alpha-D-glucose 1-phosphate + ATP + H(+) = ADP-alpha-D-glucose + diphosphate [RHEA:12120]
  Evidence for the pathway: by sequence model
